# paqr5b, progestin and adipoQ receptor family member Vb (Danio rerio)

Lipid-related gene in the LIPID MAPS Proteome Database (LMP012308). Gene ID 100007661. UniProt Q6DC77.

Synonyms: zgc:101065
Function: Steroid membrane receptor. Binds progesterone. May be involved in oocyte maturation (By similarity).
Similarity: Belongs to the ADIPOR family.
Subcellular Location: Membrane {ECO:0000250 UniProtKB:Q86WK9, ECO:0000255}; Multi-pass membrane protein .
GO function: receptor activity (IBA); steroid binding (IEA)
GO process: multicellular organismal development (IEA); oogenesis (IEA)
GO component: integral component of membrane (IEA)
Domains: AdipoR/Haemolysin-III-related